Organism: Pseudomonas aeruginosa PAO1
Location: Cell inner membrane; Multi-pass membrane protein
General function: Involved in oxidation-reduction process
Specific function: NDH-1 shuttles electrons from NADH, via FMN and iron- sulfur (Fe-S) centers, to quinones in the respiratory chain. The immediate electron acceptor for the enzyme in this species is believed to be ubiquinone. Couples the redox reaction to proton translocation (for every two electrons transferred, four hydrogen ions are translocated across the cytoplasmic membrane), and thus conserves the redox energy in a proton gradient. This subunit may bind ubiquinone

Reactions
Ubiquinol-8 + Acceptor <=> Ubiquinone-1 + Reduced acceptor
"a menaquinone" + 4 Hydrogen ion + NADH => "a menaquinol" + NAD
4 Hydrogen ion + NADH + "a menaquinone" => NAD + "a menaquinol"
NADH + Hydrogen ion + ETR-Quinones => NAD+ + ETR-Quinols

Metabolites
2-Demethylmenaquinol 8; 2-Demethylmenaquinone 8; Hydrogen ion; Hydroquinone; Menaquinol 8; NAD; NADH; Quinone; Ubiquinol-1; Ubiquinol-8; Ubiquinone-1; Ubiquinone-8

Gene Ontology
Component: cell part; membrane
Process: metabolic process; oxidation reduction

Protein: NADH-quinone oxidoreductase subunit H (nuoH, PA2643); also called NADH dehydrogenase I subunit H, NDH-1 subunit H, NUO8